# Alimemazine H1-Antihistamine Action (SMP0059689, PW060631)

Organism: Homo sapiens
Category: Metabolite Pathway / Drug Action

## Summary
Alimemazine (trimeprazine) is a first-generation phenothiazine H1-antihistamine. H1-antihistamines interfere with the agonist action of histamine at the H1 receptor and are administered to attenuate inflammatory process in order to treat conditions such as allergic rhinitis, allergic conjunctivitis, and urticaria. Reducing the activity of the NF-κB immune response transcription factor through the phospholipase C and the phosphatidylinositol (PIP2) signalling pathways also decreases antigen presentation and the expression of pro-inflammatory cytokines, cell adhesion molecules, and chemotactic factors. Furthermore, lowering calcium ion concentration leads to increased mast cell stability which reduces further histamine release. First-generation antihistamines readily cross the blood-brain barrier and cause sedation and other adverse central nervous system (CNS) effects (e.g. nervousness and insomnia). Second-generation antihistamines are more selective for H1-receptors of the peripheral nervous system (PNS) and do not cross the blood-brain barrier. Consequently, these newer drugs elicit fewer adverse drug reactions.

## Steps
1. Transport: Calcium [Endoplasmic Reticulum] => Calcium [Cytoplasm]; transporter: Inositol 1,4,5-trisphosphate receptor type 1 (ITPR1)
2. Histamine H1 receptor (Homo sapiens)_Gαq (Homo sapiens)_Guanosine diphosphate_Gβγ (Homo sapiens) (HRH1, GNAQ, GNB1, GNG2) => Histamine_Histamine H1 receptor (Homo sapiens) (HRH1) + Guanosine triphosphate_Gαq (Homo sapiens) (GNAQ) + Gβγ (GNB1, GNG2); in Cell Membrane
3. Water + phosphatidylinositol 4,5-bisphosphate => 1,2-diacyl-sn-glycerol + Inositol 1,4,5-trisphosphate; catalyst: 1-phosphatidylinositol 4,5-bisphosphate phosphodiesterase beta-1 (PLCB1); in Cell Membrane

## Regulation
[Guanosine triphosphate:Gαq] activates (+) Phospholipase C, beta 1
Histamine activates (+) [Histamine H1 receptor:Gαq:Guanosine diphosphate:Gβγ]
1,2-Diacyl-sn-glycerol activates (+) protein kinase C beta
Inositol 1,4,5-trisphosphate activates (+) Inositol 1,4,5-trisphosphate receptor type 1 (ITPR1)
protein kinase C beta activates (+) Nuclear factor NF-kappa-B p105 subunit (NFKB1)
Calcium activates (+) protein kinase C beta
Alimemazine inhibits (-) [Histamine:Histamine H1 receptor]

## Linked pathways
Mast Cells Release Histamine via Histamine

## Proteins
Gβ (GNB1, P62873); Protein kinase C beta type (PRKCB, P05771); Inositol 1,4,5-trisphosphate receptor type 1 (ITPR1, Q14643); Guanine nucleotide-binding protein G(q) subunit alpha (GNAQ, P50148); 1-phosphatidylinositol 4,5-bisphosphate phosphodiesterase beta-1 (PLCB1, Q9NQ66); Gγ (GNG2, P59768); Nuclear factor NF-kappa-B p105 subunit (NFKB1, P19838); Histamine H1 receptor (HRH1, P35367)

## Metabolites
1,2-diacyl-sn-glycerol; Alimemazine; Calcium; Guanosine diphosphate; Guanosine triphosphate; Histamine; Inositol 1,4,5-trisphosphate; Water; phosphatidylinositol 4,5-bisphosphate

## References
PMID 22035879, PMID 7913608, PMID 2174351, PMID 11118617, PMID 10760467, PMID 9628581, PMID 27108799, PMID 3095147, PMID 16710414, PMID 10833460, PMID 17974005